Organism: Pyricularia oryzae (strain 70-15 / ATCC MYA-4617 / FGSC 8958) (Rice blast fungus) (Magnaporthe oryzae)

Member: NAD(P)H-dependent D-xylose reductase XYR1, gene XYR1, UniProt G4N708, EC 1.1.1.307
  xylitol + NAD(+) = D-xylose + NADH + H(+) [RHEA:27441]
  xylitol + NADP(+) = D-xylose + NADPH + H(+) [RHEA:27445]

Pathway: D-xylose degradation (carbohydrate metabolism) in Pyricularia oryzae (strain 70-15 / ATCC MYA-4617 / FGSC 8958) (Rice blast fungus) (Magnaporthe oryzae).
